Other reactions (part 33 of 36)

ModelSEED model template for human. Each reaction is followed by the functional roles that bring it into a model.

4 NADPH + O2 + Oxidizedferredoxin + Monogalactosyldiacylglycerol (1-(9Z)-octadecenoyl,2-hexadecanoyl, 18:1(9Z)/16:0) => 2 H2O + 4 NADP + Reducedferredoxin + Monogalactosyldiacylglycerol (1-(9Z)-octadecenoyl,2-(7Z)-hexadecenoyl, 18:1(9Z)/16:1(7Z)) (rxn34973; gapfilling)
4 NADPH + O2 + Oxidizedferredoxin + Monogalactosyldiacylglycerol (1-(9Z,12Z)-octadecadienoyl,2-hexadecanoyl, 18:2(9Z,12Z)/16:0) => 2 H2O + 4 NADP + Reducedferredoxin + Monogalactosyldiacylglycerol (1-(9Z,12Z)-octadecadienoyl,2-(7Z)-hexadecenoyl, 18:2(9Z,12Z)/16:1(7Z)) (rxn34974; gapfilling)
UDP + H+ + Monogalactosyldiacylglycerol (1-(9Z)-octadecenoyl,2-hexadecanoyl, 18:1(9Z)/16:0) => UDP-galactose + 1,2-Diacyl-sn-glycerol (1-(9Z)-octadecenoyl,2-hexadecanoyl, 18:1(9Z)/16:0) (rxn34975; gapfilling)
UDP + H+ + Monogalactosyldiacylglycerol (1-(9Z)-octadecenoyl,2-(9Z)-hexadecenoyl, 18:1(9Z)/16:1(9Z)) => UDP-galactose + 1,2-Diacyl-sn-glycerol (1-(9Z)-octadecenoyl,2-(9Z)-hexadecenoyl, 18:1(9Z)/16:1(9Z)) (rxn34976; gapfilling)
4 NADPH + O2 + Oxidizedferredoxin + Monogalactosyldiacylglycerol (1-(9Z)-octadecenoyl,2-(7Z,10Z)-hexadecadienoyl, 18:1(9Z)/16:2(7Z,10Z)) => 2 H2O + 4 NADP + Reducedferredoxin + Monogalactosyldiacylglycerol (1-(9Z)-octadecenoyl,2-(7Z,10Z,13Z)-hexadecatrienoyl, 18:1(9Z)/16:3(7Z,10Z,13Z)) (rxn34977; gapfilling)
4 NADPH + O2 + Oxidizedferredoxin + Monogalactosyldiacylglycerol (1-(9Z,12Z)-octadecadienoyl,2-(7Z,10Z)-hexadecadienoyl, 18:2(9Z,12Z)/16:2(7Z,10Z)) => 2 H2O + 4 NADP + Reducedferredoxin + Monogalactosyldiacylglycerol (1-(9Z,12Z)-octadecadienoyl,2-(7Z,10Z,13Z)-hexadecatrienoyl, 18:2(9Z,12Z)/16:3(7Z,10Z,13Z)) (rxn34978; gapfilling)
4 NADPH + O2 + Oxidizedferredoxin + Monogalactosyldiacylglycerol (1-(9Z,12Z)-octadecadienoyl,2-(4Z,7Z,10Z)-hexadecatrienoyl, 18:2(9Z,12Z)/16:3(4Z,7Z,10Z)) => 2 H2O + 4 NADP + Reducedferredoxin + Monogalactosyldiacylglycerol (1-(9Z,12Z)-octadecadienoyl,2-(4Z,7Z,10Z,13Z)-hexadecatetraenoyl, 18:2(9Z,12Z)/16:4(4Z,7Z,10Z,13Z)) (rxn34979; gapfilling)
4 NADPH + O2 + Oxidizedferredoxin + Monogalactosyldiacylglycerol (1-(9Z,12Z)-octadecadienoyl,2-hexadecanoyl, 18:2(9Z,12Z)/16:0) => 2 H2O + 4 NADP + Reducedferredoxin + Monogalactosyldiacylglycerol (1-(9Z,12Z,15Z)-octadecatrienoyl,2-hexadecanoyl, 18:3(9Z,12Z,15Z)/16:0) (rxn34980; gapfilling)
4 NADPH + O2 + Oxidizedferredoxin + Monogalactosyldiacylglycerol (1-(9Z,12Z)-octadecadienoyl,2-(7Z,10Z)-hexadecadienoyl, 18:2(9Z,12Z)/16:2(7Z,10Z)) => 2 H2O + 4 NADP + Reducedferredoxin + Monogalactosyldiacylglycerol (1-(9Z,12Z,15Z)-octadecatrienoyl,2-(7Z,10Z)-hexadecadienoyl, 18:3(9Z,12Z,15Z)/16:2(7Z,10Z)) (rxn34981; gapfilling)
4 NADPH + O2 + Oxidizedferredoxin + Monogalactosyldiacylglycerol (1-(9Z,12Z)-octadecadienoyl,2-(4Z,7Z,10Z)-hexadecatrienoyl, 18:2(9Z,12Z)/16:3(4Z,7Z,10Z)) => 2 H2O + 4 NADP + Reducedferredoxin + Monogalactosyldiacylglycerol (1-(9Z,12Z,15Z)-octadecatrienoyl,2-(4Z,7Z,10Z)-hexadecatrienoyl, 18:3(9Z,12Z,15Z)/16:3(4Z,7Z,10Z)) (rxn34982; gapfilling)
4 NADPH + O2 + Oxidizedferredoxin + Monogalactosyldiacylglycerol (1-(9Z,12Z)-octadecadienoyl,2-(7Z,10Z,13Z)-hexadecatrienoyl, 18:2(9Z,12Z)/16:3(7Z,10Z,13Z)) => 2 H2O + 4 NADP + Reducedferredoxin + Monogalactosyldiacylglycerol (1-(9Z,12Z,15Z)-octadecatrienoyl,2-(7Z,10Z,13Z)-hexadecatrienoyl, 18:3(9Z,12Z,15Z)/16:3(7Z,10Z,13Z)) (rxn34983; gapfilling)
4 NADPH + O2 + Oxidizedferredoxin + Monogalactosyldiacylglycerol (1-(9Z,12Z,15Z)-octadecatrienoyl,2-(7Z,10Z)-hexadecadienoyl, 18:3(9Z,12Z,15Z)/16:2(7Z,10Z)) => 2 H2O + 4 NADP + Reducedferredoxin + Monogalactosyldiacylglycerol (1-(9Z,12Z,15Z)-octadecatrienoyl,2-(7Z,10Z,13Z)-hexadecatrienoyl, 18:3(9Z,12Z,15Z)/16:3(7Z,10Z,13Z)) (rxn34984; gapfilling)
4 NADPH + O2 + Oxidizedferredoxin + Monogalactosyldiacylglycerol (1-(9Z,12Z)-octadecadienoyl,2-(4Z,7Z,10Z,13Z)-hexadecatetraenoyl, 18:2(9Z,12Z)/16:4(4Z,7Z,10Z,13Z)) => 2 H2O + 4 NADP + Reducedferredoxin + Monogalactosyldiacylglycerol (1-(9Z,12Z,15Z)-octadecatrienoyl,2-(4Z,7Z,10Z,13Z)-hexadecatetraenoyl, 18:3(9Z,12Z,15Z)/16:4(4Z,7Z,10Z,13Z)) (rxn34985; gapfilling)
4 NADPH + O2 + Oxidizedferredoxin + Monogalactosyldiacylglycerol (1-(9Z,12Z,15Z)-octadecatrienoyl,2-(7Z,10Z,13Z)-hexadecatrienoyl, 18:3(9Z,12Z,15Z)/16:3(7Z,10Z,13Z)) => 2 H2O + 4 NADP + Reducedferredoxin + Monogalactosyldiacylglycerol (1-(9Z,12Z,15Z)-octadecatrienoyl,2-(4Z,7Z,10Z,13Z)-hexadecatetraenoyl, 18:3(9Z,12Z,15Z)/16:4(4Z,7Z,10Z,13Z)) (rxn34986; gapfilling)
4 NADPH + O2 + Oxidizedferredoxin + Monogalactosyldiacylglycerol (1-(9Z)-octadecenoyl,2-(7Z)-hexadecenoyl, 18:1(9Z)/16:1(7Z)) => 2 H2O + 4 NADP + Reducedferredoxin + Monogalactosyldiacylglycerol (1-(9Z)-octadecenoyl,2-(7Z,10Z)-hexadecadienoyl, 18:1(9Z)/16:2(7Z,10Z)) (rxn34987; gapfilling)
4 NADPH + O2 + Oxidizedferredoxin + Monogalactosyldiacylglycerol (1-(9Z)-octadecenoyl,2-hexadecanoyl, 18:1(9Z)/16:0) => 2 H2O + 4 NADP + Reducedferredoxin + Monogalactosyldiacylglycerol (1-(9Z,12Z)-octadecadienoyl,2-hexadecanoyl, 18:2(9Z,12Z)/16:0) (rxn34988; gapfilling)
4 NADPH + O2 + Oxidizedferredoxin + Monogalactosyldiacylglycerol (1-(9Z)-octadecenoyl,2-(7Z)-hexadecenoyl, 18:1(9Z)/16:1(7Z)) => 2 H2O + 4 NADP + Reducedferredoxin + Monogalactosyldiacylglycerol (1-(9Z,12Z)-octadecadienoyl,2-(7Z)-hexadecenoyl, 18:2(9Z,12Z)/16:1(7Z)) (rxn34989; gapfilling)
4 NADPH + O2 + Oxidizedferredoxin + Monogalactosyldiacylglycerol (1-(9Z)-octadecenoyl,2-(9Z)-hexadecenoyl, 18:1(9Z)/16:1(9Z)) => 2 H2O + 4 NADP + Reducedferredoxin + Monogalactosyldiacylglycerol (1-(9Z,12Z)-octadecadienoyl,2-(9Z)-hexadecenoyl, 18:2(9Z,12Z)/16:1(9Z)) (rxn34990; gapfilling)
4 NADPH + O2 + Oxidizedferredoxin + Monogalactosyldiacylglycerol (1-(9Z)-octadecenoyl,2-(7Z,10Z)-hexadecadienoyl, 18:1(9Z)/16:2(7Z,10Z)) => 2 H2O + 4 NADP + Reducedferredoxin + Monogalactosyldiacylglycerol (1-(9Z,12Z)-octadecadienoyl,2-(7Z,10Z)-hexadecadienoyl, 18:2(9Z,12Z)/16:2(7Z,10Z)) (rxn34991; gapfilling)
4 NADPH + O2 + Oxidizedferredoxin + Monogalactosyldiacylglycerol (1-(9Z,12Z)-octadecadienoyl,2-(7Z)-hexadecenoyl, 18:2(9Z,12Z)/16:1(7Z)) => 2 H2O + 4 NADP + Reducedferredoxin + Monogalactosyldiacylglycerol (1-(9Z,12Z)-octadecadienoyl,2-(7Z,10Z)-hexadecadienoyl, 18:2(9Z,12Z)/16:2(7Z,10Z)) (rxn34992; gapfilling)
4 NADPH + O2 + Oxidizedferredoxin + Monogalactosyldiacylglycerol (1-(9Z)-octadecenoyl,2-(7Z,10Z,13Z)-hexadecatrienoyl, 18:1(9Z)/16:3(7Z,10Z,13Z)) => 2 H2O + 4 NADP + Reducedferredoxin + Monogalactosyldiacylglycerol (1-(9Z,12Z)-octadecadienoyl,2-(7Z,10Z,13Z)-hexadecatrienoyl, 18:2(9Z,12Z)/16:3(7Z,10Z,13Z)) (rxn34993; gapfilling)
4 NADPH + O2 + Oxidizedferredoxin + Monogalactosyldiacylglycerol (1-(9Z)-octadecenoyl,2-(4Z,7Z,10Z,13Z)-hexadecatetraenoyl, 18:1(9Z)/16:4(4Z,7Z,10Z,13Z)) => 2 H2O + 4 NADP + Reducedferredoxin + Monogalactosyldiacylglycerol (1-(9Z,12Z)-octadecadienoyl,2-(4Z,7Z,10Z,13Z)-hexadecatetraenoyl, 18:2(9Z,12Z)/16:4(4Z,7Z,10Z,13Z)) (rxn34994; gapfilling)
H2O + 1-hexadecanoyl,2-(11Z)-octadecenoyl-sn-glycerol 3-phosphate => Phosphate + 1,2-Diacyl-sn-glycerol (1-hexadecanoyl,2-(11Z)-octadecenoyl, 16:0/18:1(11Z)) (rxn34995; gapfilling)
Phosphate + 1,2-Diacyl-sn-glycerol (1-hexadecanoyl,2-(9Z)-octadecenoyl, 16:0/18:1(9Z)) => H2O + 1-Hexadecanoyl-2-(9Z-octadecenoyl)-sn-glycero-3-phosphate (rxn34996; gapfilling)
H2O + 1-octadecanoyl,2-(9Z)-octadecenoyl-sn-glycerol 3-phosphate => Phosphate + 1,2-Diacyl-sn-glycerol (1-octadecanoyl,2-(9Z)-octadecenoyl, 18:0/18:1(9Z)) (rxn34999; gapfilling)
H2O + 1-(11Z)-octadecenoyl,2-(11Z)-octadecenoyl-sn-glycerol 3-phosphate => Phosphate + 1,2-Diacyl-sn-glycerol (1,2-di-(11Z)-octadecenoyl, 18:1(11Z)/18:1(11Z)) (rxn35001; gapfilling)
H2O + 1-(11Z)-octadecenoyl,2-hexadecanoyl-sn-glycerol 3-phosphate => Phosphate + 1,2-Diacyl-sn-glycerol (1-(11Z)-octadecenoyl,2-hexadecanoyl, 18:1(11Z)/16:0) (rxn35002; gapfilling)
H2O + 1-(11Z)-octadecenoyl,2-(9Z)-octadecenoyl-sn-glycerol 3-phosphate => Phosphate + 1,2-Diacyl-sn-glycerol (1-(11Z)-octadecenoyl,2-(9Z)-octadecenoyl, 18:1(11Z)/18:1(9Z)) (rxn35003; gapfilling)
H2O + 1-(9Z)-octadecenoyl,2-hexadecanoyl-sn-glycerol 3-phosphate => Phosphate + 1,2-Diacyl-sn-glycerol (1-(9Z)-octadecenoyl,2-hexadecanoyl, 18:1(9Z)/16:0) (rxn35005; gapfilling)
H2O + 1-(9Z)-octadecenoyl,2-(9Z)-hexadecenoyl-sn-glycerol 3-phosphate => Phosphate + 1,2-Diacyl-sn-glycerol (1-(9Z)-octadecenoyl,2-(9Z)-hexadecenoyl, 18:1(9Z)/16:1(9Z)) (rxn35006; gapfilling)
H2O + 1-(9Z)-octadecenoyl,2-(11Z)-octadecenoyl-sn-glycerol 3-phosphate => Phosphate + 1,2-Diacyl-sn-glycerol (1-(9Z)-octadecenoyl,2-(11Z)-octadecenoyl, 18:1(9Z)/18:1(11Z)) (rxn35007; gapfilling)
H2O + 1,2-di-(9Z)-octadecenoyl-sn-glycerol 3-phosphate => Phosphate + 1,2-Diacyl-sn-glycerol (1,2-di-(9Z)-octadecenoyl, 18:1(9Z)/18:1(9Z)) (rxn35009; gapfilling)
2 NADH + O2 + 2 H+ + phosphatidylethanolamine (18:0/18:2(9Z,12Z)) => 2 H2O + 2 NAD + phosphatidylethanolamine (18:0/18:3(5Z,9Z,12Z)) (rxn35011; gapfilling)
2 NADH + O2 + 2 H+ + phosphatidylethanolamine (18:1(11Z)/18:2(9Z,12Z)) => 2 H2O + 2 NAD + phosphatidylethanolamine (18:1(11Z)/18:3(5Z,9Z,12Z)) (rxn35012; gapfilling)
2 NADH + O2 + 2 H+ + phosphatidylethanolamine (18:1(9Z)/18:2(9Z,12Z)) => 2 H2O + 2 NAD + phosphatidylethanolamine (18:1(9Z)/18:3(5Z,9Z,12Z)) (rxn35013; gapfilling)
2 NADH + O2 + 2 H+ + phosphatidylethanolamine (18:0/18:1(9Z)) => 2 H2O + 2 NAD + phosphatidylethanolamine (18:0/18:2(9Z,12Z)) (rxn35014; gapfilling)
2 NADH + O2 + 2 H+ + phosphatidylethanolamine (18:0/18:3(5Z,9Z,12Z)) => 2 H2O + 2 NAD + phosphatidylethanolamine (18:0/18:4(5Z,9Z,12Z,15Z)) (rxn35015; gapfilling)
2 NADH + O2 + 2 H+ + phosphatidylethanolamine (18:1(11Z)/18:1(9Z)) => 2 H2O + 2 NAD + phosphatidylethanolamine (18:1(11Z)/18:2(9Z,12Z)) (rxn35016; gapfilling)
2 NADH + O2 + 2 H+ + phosphatidylethanolamine (18:1(11Z)/18:3(5Z,9Z,12Z)) => 2 H2O + 2 NAD + phosphatidylethanolamine (18:1(11Z)/18:4(5Z,9Z,12Z,15Z)) (rxn35017; gapfilling)
2 NADH + O2 + 2 H+ + phosphatidylethanolamine (18:1(9Z)/18:1(9Z)) => 2 H2O + 2 NAD + phosphatidylethanolamine (18:1(9Z)/18:2(9Z,12Z)) (rxn35018; gapfilling)
2 NADH + O2 + 2 H+ + phosphatidylethanolamine (18:1(9Z)/18:3(5Z,9Z,12Z)) => 2 H2O + 2 NAD + phosphatidylethanolamine (18:1(9Z)/18:4(5Z,9Z,12Z,15Z)) (rxn35019; gapfilling)
2 NADH + O2 + 2 H+ + phosphatidylethanolamine (18:1(9Z)/18:3(5Z,9Z,12Z)) => 2 H2O + 2 NAD + phosphatidylethanolamine (18:2(9Z,12Z)/18:3(5Z,9Z,12Z)) (rxn35020; gapfilling)
1,2-Diacyl-sn-glycerol (1-hexadecanoyl,2-(11Z)-octadecenoyl, 16:0/18:1(11Z)) + 1-(11Z)-octadecenoyl,2-hexadecanoyl-sn-glycerol 3-phosphate <=> 1-octadec-11-enoyl-sn-glycerol 3-phosphate + Triacylglycerol (16:0/18:1(11Z)/16:0) (rxn35021; gapfilling)
1,2-Diacyl-sn-glycerol (1-hexadecanoyl,2-(11Z)-octadecenoyl, 16:0/18:1(11Z)) + 1-(9Z)-octadecenoyl,2-hexadecanoyl-sn-glycerol 3-phosphate <=> 1-octadec-9-enoyl-sn-glycerol 3-phosphate + Triacylglycerol (16:0/18:1(11Z)/16:0) (rxn35022; gapfilling)
1,2-Diacyl-sn-glycerol (1-hexadecanoyl,2-(11Z)-octadecenoyl, 16:0/18:1(11Z)) + 1-hexadecanoyl,2-(11Z)-octadecenoyl-sn-glycerol 3-phosphate <=> 1-hexadecanoyl-sn-glycerol 3-phosphate + Triacylglycerol (16:0/18:1(11Z)/18:1(11Z)) (rxn35023; gapfilling)
1,2-Diacyl-sn-glycerol (1-hexadecanoyl,2-(11Z)-octadecenoyl, 16:0/18:1(11Z)) + 1-(11Z)-octadecenoyl,2-(11Z)-octadecenoyl-sn-glycerol 3-phosphate <=> 1-octadec-11-enoyl-sn-glycerol 3-phosphate + Triacylglycerol (16:0/18:1(11Z)/18:1(11Z)) (rxn35024; gapfilling)
1,2-Diacyl-sn-glycerol (1-hexadecanoyl,2-(11Z)-octadecenoyl, 16:0/18:1(11Z)) + 1-(9Z)-octadecenoyl,2-(11Z)-octadecenoyl-sn-glycerol 3-phosphate <=> 1-octadec-9-enoyl-sn-glycerol 3-phosphate + Triacylglycerol (16:0/18:1(11Z)/18:1(11Z)) (rxn35025; gapfilling)
1-hexadecanoyl-sn-glycerol 3-phosphate + Triacylglycerol (16:0/18:1(11Z)/18:1(9Z)) => 1-Hexadecanoyl-2-(9Z-octadecenoyl)-sn-glycero-3-phosphate + 1,2-Diacyl-sn-glycerol (1-hexadecanoyl,2-(11Z)-octadecenoyl, 16:0/18:1(11Z)) (rxn35026; gapfilling)
1,2-Diacyl-sn-glycerol (1-hexadecanoyl,2-(11Z)-octadecenoyl, 16:0/18:1(11Z)) + 1-octadecanoyl,2-(9Z)-octadecenoyl-sn-glycerol 3-phosphate => 1-octadecanoyl-sn-glycerol 3-phosphate + Triacylglycerol (16:0/18:1(11Z)/18:1(9Z)) (rxn35027; gapfilling)
1,2-Diacyl-sn-glycerol (1-hexadecanoyl,2-(11Z)-octadecenoyl, 16:0/18:1(11Z)) + 1-(11Z)-octadecenoyl,2-(9Z)-octadecenoyl-sn-glycerol 3-phosphate <=> 1-octadec-11-enoyl-sn-glycerol 3-phosphate + Triacylglycerol (16:0/18:1(11Z)/18:1(9Z)) (rxn35028; gapfilling)
1,2-Diacyl-sn-glycerol (1-hexadecanoyl,2-(11Z)-octadecenoyl, 16:0/18:1(11Z)) + 1,2-di-(9Z)-octadecenoyl-sn-glycerol 3-phosphate <=> 1-octadec-9-enoyl-sn-glycerol 3-phosphate + Triacylglycerol (16:0/18:1(11Z)/18:1(9Z)) (rxn35029; gapfilling)
1,2-Diacyl-sn-glycerol (1-hexadecanoyl,2-(9Z)-octadecenoyl, 16:0/18:1(9Z)) + 1-(11Z)-octadecenoyl,2-hexadecanoyl-sn-glycerol 3-phosphate <=> 1-octadec-11-enoyl-sn-glycerol 3-phosphate + Triacylglycerol (16:0/18:1(9Z)/16:0) (rxn35030; gapfilling)
1,2-Diacyl-sn-glycerol (1-hexadecanoyl,2-(9Z)-octadecenoyl, 16:0/18:1(9Z)) + 1-(9Z)-octadecenoyl,2-hexadecanoyl-sn-glycerol 3-phosphate <=> 1-octadec-9-enoyl-sn-glycerol 3-phosphate + Triacylglycerol (16:0/18:1(9Z)/16:0) (rxn35031; gapfilling)
1,2-Diacyl-sn-glycerol (1-hexadecanoyl,2-(9Z)-octadecenoyl, 16:0/18:1(9Z)) + 1-hexadecanoyl,2-(11Z)-octadecenoyl-sn-glycerol 3-phosphate <=> 1-hexadecanoyl-sn-glycerol 3-phosphate + Triacylglycerol (16:0/18:1(9Z)/18:1(11Z)) (rxn35032; gapfilling)
1,2-Diacyl-sn-glycerol (1-hexadecanoyl,2-(9Z)-octadecenoyl, 16:0/18:1(9Z)) + 1-(11Z)-octadecenoyl,2-(11Z)-octadecenoyl-sn-glycerol 3-phosphate <=> 1-octadec-11-enoyl-sn-glycerol 3-phosphate + Triacylglycerol (16:0/18:1(9Z)/18:1(11Z)) (rxn35033; gapfilling)
1,2-Diacyl-sn-glycerol (1-hexadecanoyl,2-(9Z)-octadecenoyl, 16:0/18:1(9Z)) + 1-(9Z)-octadecenoyl,2-(11Z)-octadecenoyl-sn-glycerol 3-phosphate <=> 1-octadec-9-enoyl-sn-glycerol 3-phosphate + Triacylglycerol (16:0/18:1(9Z)/18:1(11Z)) (rxn35034; gapfilling)
1-hexadecanoyl-sn-glycerol 3-phosphate + Triacylglycerol (16:0/18:1(9Z)/18:1(9Z)) => 1-Hexadecanoyl-2-(9Z-octadecenoyl)-sn-glycero-3-phosphate + 1,2-Diacyl-sn-glycerol (1-hexadecanoyl,2-(9Z)-octadecenoyl, 16:0/18:1(9Z)) (rxn35035; gapfilling)
1,2-Diacyl-sn-glycerol (1-hexadecanoyl,2-(9Z)-octadecenoyl, 16:0/18:1(9Z)) + 1-octadecanoyl,2-(9Z)-octadecenoyl-sn-glycerol 3-phosphate => 1-octadecanoyl-sn-glycerol 3-phosphate + Triacylglycerol (16:0/18:1(9Z)/18:1(9Z)) (rxn35036; gapfilling)
1,2-Diacyl-sn-glycerol (1-hexadecanoyl,2-(9Z)-octadecenoyl, 16:0/18:1(9Z)) + 1-(11Z)-octadecenoyl,2-(9Z)-octadecenoyl-sn-glycerol 3-phosphate <=> 1-octadec-11-enoyl-sn-glycerol 3-phosphate + Triacylglycerol (16:0/18:1(9Z)/18:1(9Z)) (rxn35037; gapfilling)
1,2-Diacyl-sn-glycerol (1-hexadecanoyl,2-(9Z)-octadecenoyl, 16:0/18:1(9Z)) + 1,2-di-(9Z)-octadecenoyl-sn-glycerol 3-phosphate <=> 1-octadec-9-enoyl-sn-glycerol 3-phosphate + Triacylglycerol (16:0/18:1(9Z)/18:1(9Z)) (rxn35038; gapfilling)
1,2-Diacyl-sn-glycerol (1-octadecanoyl,2-(9Z)-octadecenoyl, 18:0/18:1(9Z)) + 1-(11Z)-octadecenoyl,2-hexadecanoyl-sn-glycerol 3-phosphate <=> 1-octadec-11-enoyl-sn-glycerol 3-phosphate + Triacylglycerol (18:0/18:1(9Z)/16:0) (rxn35039; gapfilling)
1,2-Diacyl-sn-glycerol (1-octadecanoyl,2-(9Z)-octadecenoyl, 18:0/18:1(9Z)) + 1-(9Z)-octadecenoyl,2-hexadecanoyl-sn-glycerol 3-phosphate <=> 1-octadec-9-enoyl-sn-glycerol 3-phosphate + Triacylglycerol (18:0/18:1(9Z)/16:0) (rxn35040; gapfilling)
1,2-Diacyl-sn-glycerol (1-octadecanoyl,2-(9Z)-octadecenoyl, 18:0/18:1(9Z)) + 1-hexadecanoyl,2-(11Z)-octadecenoyl-sn-glycerol 3-phosphate <=> 1-hexadecanoyl-sn-glycerol 3-phosphate + Triacylglycerol (18:0/18:1(9Z)/18:1(11Z)) (rxn35041; gapfilling)
1,2-Diacyl-sn-glycerol (1-octadecanoyl,2-(9Z)-octadecenoyl, 18:0/18:1(9Z)) + 1-(11Z)-octadecenoyl,2-(11Z)-octadecenoyl-sn-glycerol 3-phosphate <=> 1-octadec-11-enoyl-sn-glycerol 3-phosphate + Triacylglycerol (18:0/18:1(9Z)/18:1(11Z)) (rxn35042; gapfilling)
1,2-Diacyl-sn-glycerol (1-octadecanoyl,2-(9Z)-octadecenoyl, 18:0/18:1(9Z)) + 1-(9Z)-octadecenoyl,2-(11Z)-octadecenoyl-sn-glycerol 3-phosphate <=> 1-octadec-9-enoyl-sn-glycerol 3-phosphate + Triacylglycerol (18:0/18:1(9Z)/18:1(11Z)) (rxn35043; gapfilling)
1-hexadecanoyl-sn-glycerol 3-phosphate + Triacylglycerol (18:0/18:1(9Z)/18:1(9Z)) => 1-Hexadecanoyl-2-(9Z-octadecenoyl)-sn-glycero-3-phosphate + 1,2-Diacyl-sn-glycerol (1-octadecanoyl,2-(9Z)-octadecenoyl, 18:0/18:1(9Z)) (rxn35044; gapfilling)
1,2-Diacyl-sn-glycerol (1-octadecanoyl,2-(9Z)-octadecenoyl, 18:0/18:1(9Z)) + 1-octadecanoyl,2-(9Z)-octadecenoyl-sn-glycerol 3-phosphate => 1-octadecanoyl-sn-glycerol 3-phosphate + Triacylglycerol (18:0/18:1(9Z)/18:1(9Z)) (rxn35045; gapfilling)
1,2-Diacyl-sn-glycerol (1-octadecanoyl,2-(9Z)-octadecenoyl, 18:0/18:1(9Z)) + 1-(11Z)-octadecenoyl,2-(9Z)-octadecenoyl-sn-glycerol 3-phosphate <=> 1-octadec-11-enoyl-sn-glycerol 3-phosphate + Triacylglycerol (18:0/18:1(9Z)/18:1(9Z)) (rxn35046; gapfilling)
1,2-Diacyl-sn-glycerol (1-octadecanoyl,2-(9Z)-octadecenoyl, 18:0/18:1(9Z)) + 1,2-di-(9Z)-octadecenoyl-sn-glycerol 3-phosphate <=> 1-octadec-9-enoyl-sn-glycerol 3-phosphate + Triacylglycerol (18:0/18:1(9Z)/18:1(9Z)) (rxn35047; gapfilling)
1,2-Diacyl-sn-glycerol (1,2-di-(11Z)-octadecenoyl, 18:1(11Z)/18:1(11Z)) + 1-(11Z)-octadecenoyl,2-hexadecanoyl-sn-glycerol 3-phosphate <=> 1-octadec-11-enoyl-sn-glycerol 3-phosphate + Triacylglycerol (18:1(11Z)/18:1(11Z)/16:0) (rxn35048; gapfilling)
1,2-Diacyl-sn-glycerol (1,2-di-(11Z)-octadecenoyl, 18:1(11Z)/18:1(11Z)) + 1-(9Z)-octadecenoyl,2-hexadecanoyl-sn-glycerol 3-phosphate <=> 1-octadec-9-enoyl-sn-glycerol 3-phosphate + Triacylglycerol (18:1(11Z)/18:1(11Z)/16:0) (rxn35049; gapfilling)
1,2-Diacyl-sn-glycerol (1,2-di-(11Z)-octadecenoyl, 18:1(11Z)/18:1(11Z)) + 1-hexadecanoyl,2-(11Z)-octadecenoyl-sn-glycerol 3-phosphate <=> 1-hexadecanoyl-sn-glycerol 3-phosphate + Triacylglycerol (18:1(11Z)/18:1(11Z)/18:1(11Z)) (rxn35050; gapfilling)
1,2-Diacyl-sn-glycerol (1,2-di-(11Z)-octadecenoyl, 18:1(11Z)/18:1(11Z)) + 1-(11Z)-octadecenoyl,2-(11Z)-octadecenoyl-sn-glycerol 3-phosphate <=> 1-octadec-11-enoyl-sn-glycerol 3-phosphate + Triacylglycerol (18:1(11Z)/18:1(11Z)/18:1(11Z)) (rxn35051; gapfilling)
1,2-Diacyl-sn-glycerol (1,2-di-(11Z)-octadecenoyl, 18:1(11Z)/18:1(11Z)) + 1-(9Z)-octadecenoyl,2-(11Z)-octadecenoyl-sn-glycerol 3-phosphate <=> 1-octadec-9-enoyl-sn-glycerol 3-phosphate + Triacylglycerol (18:1(11Z)/18:1(11Z)/18:1(11Z)) (rxn35052; gapfilling)
1-hexadecanoyl-sn-glycerol 3-phosphate + Triacylglycerol (18:1(11Z)/18:1(11Z)/18:1(9Z)) => 1-Hexadecanoyl-2-(9Z-octadecenoyl)-sn-glycero-3-phosphate + 1,2-Diacyl-sn-glycerol (1,2-di-(11Z)-octadecenoyl, 18:1(11Z)/18:1(11Z)) (rxn35053; gapfilling)
1,2-Diacyl-sn-glycerol (1,2-di-(11Z)-octadecenoyl, 18:1(11Z)/18:1(11Z)) + 1-octadecanoyl,2-(9Z)-octadecenoyl-sn-glycerol 3-phosphate => 1-octadecanoyl-sn-glycerol 3-phosphate + Triacylglycerol (18:1(11Z)/18:1(11Z)/18:1(9Z)) (rxn35054; gapfilling)
1,2-Diacyl-sn-glycerol (1,2-di-(11Z)-octadecenoyl, 18:1(11Z)/18:1(11Z)) + 1-(11Z)-octadecenoyl,2-(9Z)-octadecenoyl-sn-glycerol 3-phosphate <=> 1-octadec-11-enoyl-sn-glycerol 3-phosphate + Triacylglycerol (18:1(11Z)/18:1(11Z)/18:1(9Z)) (rxn35055; gapfilling)
1,2-Diacyl-sn-glycerol (1,2-di-(11Z)-octadecenoyl, 18:1(11Z)/18:1(11Z)) + 1,2-di-(9Z)-octadecenoyl-sn-glycerol 3-phosphate <=> 1-octadec-9-enoyl-sn-glycerol 3-phosphate + Triacylglycerol (18:1(11Z)/18:1(11Z)/18:1(9Z)) (rxn35056; gapfilling)
1,2-Diacyl-sn-glycerol (1-(11Z)-octadecenoyl,2-(9Z)-octadecenoyl, 18:1(11Z)/18:1(9Z)) + 1-(11Z)-octadecenoyl,2-hexadecanoyl-sn-glycerol 3-phosphate <=> 1-octadec-11-enoyl-sn-glycerol 3-phosphate + Triacylglycerol (18:1(11Z)/18:1(9Z)/16:0) (rxn35057; gapfilling)
1,2-Diacyl-sn-glycerol (1-(11Z)-octadecenoyl,2-(9Z)-octadecenoyl, 18:1(11Z)/18:1(9Z)) + 1-(9Z)-octadecenoyl,2-hexadecanoyl-sn-glycerol 3-phosphate <=> 1-octadec-9-enoyl-sn-glycerol 3-phosphate + Triacylglycerol (18:1(11Z)/18:1(9Z)/16:0) (rxn35058; gapfilling)
1,2-Diacyl-sn-glycerol (1-(11Z)-octadecenoyl,2-(9Z)-octadecenoyl, 18:1(11Z)/18:1(9Z)) + 1-hexadecanoyl,2-(11Z)-octadecenoyl-sn-glycerol 3-phosphate <=> 1-hexadecanoyl-sn-glycerol 3-phosphate + Triacylglycerol (18:1(11Z)/18:1(9Z)/18:1(11Z)) (rxn35059; gapfilling)
1,2-Diacyl-sn-glycerol (1-(11Z)-octadecenoyl,2-(9Z)-octadecenoyl, 18:1(11Z)/18:1(9Z)) + 1-(11Z)-octadecenoyl,2-(11Z)-octadecenoyl-sn-glycerol 3-phosphate <=> 1-octadec-11-enoyl-sn-glycerol 3-phosphate + Triacylglycerol (18:1(11Z)/18:1(9Z)/18:1(11Z)) (rxn35060; gapfilling)
1,2-Diacyl-sn-glycerol (1-(11Z)-octadecenoyl,2-(9Z)-octadecenoyl, 18:1(11Z)/18:1(9Z)) + 1-(9Z)-octadecenoyl,2-(11Z)-octadecenoyl-sn-glycerol 3-phosphate <=> 1-octadec-9-enoyl-sn-glycerol 3-phosphate + Triacylglycerol (18:1(11Z)/18:1(9Z)/18:1(11Z)) (rxn35061; gapfilling)
1-hexadecanoyl-sn-glycerol 3-phosphate + Triacylglycerol (18:1(11Z)/18:1(9Z)/18:1(9Z)) => 1-Hexadecanoyl-2-(9Z-octadecenoyl)-sn-glycero-3-phosphate + 1,2-Diacyl-sn-glycerol (1-(11Z)-octadecenoyl,2-(9Z)-octadecenoyl, 18:1(11Z)/18:1(9Z)) (rxn35062; gapfilling)
1,2-Diacyl-sn-glycerol (1-(11Z)-octadecenoyl,2-(9Z)-octadecenoyl, 18:1(11Z)/18:1(9Z)) + 1-octadecanoyl,2-(9Z)-octadecenoyl-sn-glycerol 3-phosphate => 1-octadecanoyl-sn-glycerol 3-phosphate + Triacylglycerol (18:1(11Z)/18:1(9Z)/18:1(9Z)) (rxn35063; gapfilling)
1,2-Diacyl-sn-glycerol (1-(11Z)-octadecenoyl,2-(9Z)-octadecenoyl, 18:1(11Z)/18:1(9Z)) + 1-(11Z)-octadecenoyl,2-(9Z)-octadecenoyl-sn-glycerol 3-phosphate <=> 1-octadec-11-enoyl-sn-glycerol 3-phosphate + Triacylglycerol (18:1(11Z)/18:1(9Z)/18:1(9Z)) (rxn35064; gapfilling)
1,2-Diacyl-sn-glycerol (1-(11Z)-octadecenoyl,2-(9Z)-octadecenoyl, 18:1(11Z)/18:1(9Z)) + 1,2-di-(9Z)-octadecenoyl-sn-glycerol 3-phosphate <=> 1-octadec-9-enoyl-sn-glycerol 3-phosphate + Triacylglycerol (18:1(11Z)/18:1(9Z)/18:1(9Z)) (rxn35065; gapfilling)
1,2-Diacyl-sn-glycerol (1-(9Z)-octadecenoyl,2-(11Z)-octadecenoyl, 18:1(9Z)/18:1(11Z)) + 1-(11Z)-octadecenoyl,2-hexadecanoyl-sn-glycerol 3-phosphate <=> 1-octadec-11-enoyl-sn-glycerol 3-phosphate + Triacylglycerol (18:1(9Z)/18:1(11Z)/16:0) (rxn35066; gapfilling)
1,2-Diacyl-sn-glycerol (1-(9Z)-octadecenoyl,2-(11Z)-octadecenoyl, 18:1(9Z)/18:1(11Z)) + 1-(9Z)-octadecenoyl,2-hexadecanoyl-sn-glycerol 3-phosphate <=> 1-octadec-9-enoyl-sn-glycerol 3-phosphate + Triacylglycerol (18:1(9Z)/18:1(11Z)/16:0) (rxn35067; gapfilling)
1,2-Diacyl-sn-glycerol (1-(9Z)-octadecenoyl,2-(11Z)-octadecenoyl, 18:1(9Z)/18:1(11Z)) + 1-hexadecanoyl,2-(11Z)-octadecenoyl-sn-glycerol 3-phosphate <=> 1-hexadecanoyl-sn-glycerol 3-phosphate + Triacylglycerol (18:1(9Z)/18:1(11Z)/18:1(11Z)) (rxn35068; gapfilling)
1,2-Diacyl-sn-glycerol (1-(9Z)-octadecenoyl,2-(11Z)-octadecenoyl, 18:1(9Z)/18:1(11Z)) + 1-(11Z)-octadecenoyl,2-(11Z)-octadecenoyl-sn-glycerol 3-phosphate <=> 1-octadec-11-enoyl-sn-glycerol 3-phosphate + Triacylglycerol (18:1(9Z)/18:1(11Z)/18:1(11Z)) (rxn35069; gapfilling)
1,2-Diacyl-sn-glycerol (1-(9Z)-octadecenoyl,2-(11Z)-octadecenoyl, 18:1(9Z)/18:1(11Z)) + 1-(9Z)-octadecenoyl,2-(11Z)-octadecenoyl-sn-glycerol 3-phosphate <=> 1-octadec-9-enoyl-sn-glycerol 3-phosphate + Triacylglycerol (18:1(9Z)/18:1(11Z)/18:1(11Z)) (rxn35070; gapfilling)
1-hexadecanoyl-sn-glycerol 3-phosphate + Triacylglycerol (18:1(9Z)/18:1(11Z)/18:1(9Z)) => 1-Hexadecanoyl-2-(9Z-octadecenoyl)-sn-glycero-3-phosphate + 1,2-Diacyl-sn-glycerol (1-(9Z)-octadecenoyl,2-(11Z)-octadecenoyl, 18:1(9Z)/18:1(11Z)) (rxn35071; gapfilling)
1,2-Diacyl-sn-glycerol (1-(9Z)-octadecenoyl,2-(11Z)-octadecenoyl, 18:1(9Z)/18:1(11Z)) + 1-octadecanoyl,2-(9Z)-octadecenoyl-sn-glycerol 3-phosphate => 1-octadecanoyl-sn-glycerol 3-phosphate + Triacylglycerol (18:1(9Z)/18:1(11Z)/18:1(9Z)) (rxn35072; gapfilling)
1,2-Diacyl-sn-glycerol (1-(9Z)-octadecenoyl,2-(11Z)-octadecenoyl, 18:1(9Z)/18:1(11Z)) + 1-(11Z)-octadecenoyl,2-(9Z)-octadecenoyl-sn-glycerol 3-phosphate <=> 1-octadec-11-enoyl-sn-glycerol 3-phosphate + Triacylglycerol (18:1(9Z)/18:1(11Z)/18:1(9Z)) (rxn35073; gapfilling)
1,2-Diacyl-sn-glycerol (1-(9Z)-octadecenoyl,2-(11Z)-octadecenoyl, 18:1(9Z)/18:1(11Z)) + 1,2-di-(9Z)-octadecenoyl-sn-glycerol 3-phosphate <=> 1-octadec-9-enoyl-sn-glycerol 3-phosphate + Triacylglycerol (18:1(9Z)/18:1(11Z)/18:1(9Z)) (rxn35074; gapfilling)
1,2-Diacyl-sn-glycerol (1,2-di-(9Z)-octadecenoyl, 18:1(9Z)/18:1(9Z)) + 1-(11Z)-octadecenoyl,2-hexadecanoyl-sn-glycerol 3-phosphate <=> 1-octadec-11-enoyl-sn-glycerol 3-phosphate + Triacylglycerol (18:1(9Z)/18:1(9Z)/16:0) (rxn35075; gapfilling)
1,2-Diacyl-sn-glycerol (1,2-di-(9Z)-octadecenoyl, 18:1(9Z)/18:1(9Z)) + 1-(9Z)-octadecenoyl,2-hexadecanoyl-sn-glycerol 3-phosphate <=> 1-octadec-9-enoyl-sn-glycerol 3-phosphate + Triacylglycerol (18:1(9Z)/18:1(9Z)/16:0) (rxn35076; gapfilling)
1,2-Diacyl-sn-glycerol (1,2-di-(9Z)-octadecenoyl, 18:1(9Z)/18:1(9Z)) + 1-hexadecanoyl,2-(11Z)-octadecenoyl-sn-glycerol 3-phosphate <=> 1-hexadecanoyl-sn-glycerol 3-phosphate + Triacylglycerol (18:1(9Z)/18:1(9Z)/18:1(11Z)) (rxn35077; gapfilling)
1,2-Diacyl-sn-glycerol (1,2-di-(9Z)-octadecenoyl, 18:1(9Z)/18:1(9Z)) + 1-(11Z)-octadecenoyl,2-(11Z)-octadecenoyl-sn-glycerol 3-phosphate <=> 1-octadec-11-enoyl-sn-glycerol 3-phosphate + Triacylglycerol (18:1(9Z)/18:1(9Z)/18:1(11Z)) (rxn35078; gapfilling)
1,2-Diacyl-sn-glycerol (1,2-di-(9Z)-octadecenoyl, 18:1(9Z)/18:1(9Z)) + 1-(9Z)-octadecenoyl,2-(11Z)-octadecenoyl-sn-glycerol 3-phosphate <=> 1-octadec-9-enoyl-sn-glycerol 3-phosphate + Triacylglycerol (18:1(9Z)/18:1(9Z)/18:1(11Z)) (rxn35079; gapfilling)
1-hexadecanoyl-sn-glycerol 3-phosphate + Triacylglycerol (18:1(9Z)/18:1(9Z)/18:1(9Z)) => 1-Hexadecanoyl-2-(9Z-octadecenoyl)-sn-glycero-3-phosphate + 1,2-Diacyl-sn-glycerol (1,2-di-(9Z)-octadecenoyl, 18:1(9Z)/18:1(9Z)) (rxn35080; gapfilling)
1,2-Diacyl-sn-glycerol (1,2-di-(9Z)-octadecenoyl, 18:1(9Z)/18:1(9Z)) + 1-octadecanoyl,2-(9Z)-octadecenoyl-sn-glycerol 3-phosphate => 1-octadecanoyl-sn-glycerol 3-phosphate + Triacylglycerol (18:1(9Z)/18:1(9Z)/18:1(9Z)) (rxn35081; gapfilling)
1,2-Diacyl-sn-glycerol (1,2-di-(9Z)-octadecenoyl, 18:1(9Z)/18:1(9Z)) + 1-(11Z)-octadecenoyl,2-(9Z)-octadecenoyl-sn-glycerol 3-phosphate <=> 1-octadec-11-enoyl-sn-glycerol 3-phosphate + Triacylglycerol (18:1(9Z)/18:1(9Z)/18:1(9Z)) (rxn35082; gapfilling)
1,2-Diacyl-sn-glycerol (1,2-di-(9Z)-octadecenoyl, 18:1(9Z)/18:1(9Z)) + 1,2-di-(9Z)-octadecenoyl-sn-glycerol 3-phosphate <=> 1-octadec-9-enoyl-sn-glycerol 3-phosphate + Triacylglycerol (18:1(9Z)/18:1(9Z)/18:1(9Z)) (rxn35083; gapfilling)
4 NADPH + O2 + Oxidizedferredoxin + Sulfoquinovosyldiacylglycerol (1-(9Z,12Z)-octadecadienoyl,2-hexadecanoyl, 18:2(9Z,12Z)/16:0) => 2 H2O + 4 NADP + Reducedferredoxin + Sulfoquinovosyldiacylglycerol (1-(9Z,12Z,15Z)-octadecatrienoyl,2-hexadecanoyl, 18:3(9Z,12Z,15Z)/16:0) (rxn35091; gapfilling)
4 NADPH + O2 + Oxidizedferredoxin + Sulfoquinovosyldiacylglycerol (1-(9Z)-octadecenoyl,2-hexadecanoyl, 18:1(9Z)/16:0) => 2 H2O + 4 NADP + Reducedferredoxin + Sulfoquinovosyldiacylglycerol (1-(9Z,12Z)-octadecadienoyl,2-hexadecanoyl, 18:2(9Z,12Z)/16:0) (rxn35092; gapfilling)
H2O + Triacylglycerol (16:0/18:1(11Z)/16:0) => H+ + Palmitate + 1,2-Diacyl-sn-glycerol (1-hexadecanoyl,2-(11Z)-octadecenoyl, 16:0/18:1(11Z)) (rxn35093; gapfilling)
H2O + Triacylglycerol (16:0/18:1(11Z)/18:0) => H+ + ocdca + 1,2-Diacyl-sn-glycerol (1-hexadecanoyl,2-(11Z)-octadecenoyl, 16:0/18:1(11Z)) (rxn35094; gapfilling)
H+ + octadecenoate + 1,2-Diacyl-sn-glycerol (1-hexadecanoyl,2-(11Z)-octadecenoyl, 16:0/18:1(11Z)) => H2O + Triacylglycerol (16:0/18:1(11Z)/18:1(11Z)) (rxn35095; gapfilling)
H+ + 1,2-Diacyl-sn-glycerol (1-hexadecanoyl,2-(11Z)-octadecenoyl, 16:0/18:1(11Z)) + octadecenoate (18:1(9Z)) => H2O + Triacylglycerol (16:0/18:1(11Z)/18:1(9Z)) (rxn35096; gapfilling)
H2O + Triacylglycerol (16:0/18:1(9Z)/16:0) => H+ + Palmitate + 1,2-Diacyl-sn-glycerol (1-hexadecanoyl,2-(9Z)-octadecenoyl, 16:0/18:1(9Z)) (rxn35099; gapfilling)
H2O + Triacylglycerol (16:0/18:1(9Z)/18:0) => H+ + ocdca + 1,2-Diacyl-sn-glycerol (1-hexadecanoyl,2-(9Z)-octadecenoyl, 16:0/18:1(9Z)) (rxn35100; gapfilling)
H+ + octadecenoate + 1,2-Diacyl-sn-glycerol (1-hexadecanoyl,2-(9Z)-octadecenoyl, 16:0/18:1(9Z)) => H2O + Triacylglycerol (16:0/18:1(9Z)/18:1(11Z)) (rxn35101; gapfilling)
H+ + 1,2-Diacyl-sn-glycerol (1-hexadecanoyl,2-(9Z)-octadecenoyl, 16:0/18:1(9Z)) + octadecenoate (18:1(9Z)) => H2O + Triacylglycerol (16:0/18:1(9Z)/18:1(9Z)) (rxn35102; gapfilling)
H2O + Triacylglycerol (18:0/18:1(9Z)/16:0) => H+ + Palmitate + 1,2-Diacyl-sn-glycerol (1-octadecanoyl,2-(9Z)-octadecenoyl, 18:0/18:1(9Z)) (rxn35105; gapfilling)
H2O + Triacylglycerol (18:0/18:1(9Z)/18:0) => H+ + ocdca + 1,2-Diacyl-sn-glycerol (1-octadecanoyl,2-(9Z)-octadecenoyl, 18:0/18:1(9Z)) (rxn35106; gapfilling)
H+ + octadecenoate + 1,2-Diacyl-sn-glycerol (1-octadecanoyl,2-(9Z)-octadecenoyl, 18:0/18:1(9Z)) => H2O + Triacylglycerol (18:0/18:1(9Z)/18:1(11Z)) (rxn35107; gapfilling)
H+ + 1,2-Diacyl-sn-glycerol (1-octadecanoyl,2-(9Z)-octadecenoyl, 18:0/18:1(9Z)) + octadecenoate (18:1(9Z)) => H2O + Triacylglycerol (18:0/18:1(9Z)/18:1(9Z)) (rxn35108; gapfilling)
H2O + Triacylglycerol (18:1(11Z)/18:1(11Z)/16:0) => H+ + Palmitate + 1,2-Diacyl-sn-glycerol (1,2-di-(11Z)-octadecenoyl, 18:1(11Z)/18:1(11Z)) (rxn35111; gapfilling)
H2O + Triacylglycerol (18:1(11Z)/18:1(11Z)/18:0) => H+ + ocdca + 1,2-Diacyl-sn-glycerol (1,2-di-(11Z)-octadecenoyl, 18:1(11Z)/18:1(11Z)) (rxn35112; gapfilling)
H+ + octadecenoate + 1,2-Diacyl-sn-glycerol (1,2-di-(11Z)-octadecenoyl, 18:1(11Z)/18:1(11Z)) => H2O + Triacylglycerol (18:1(11Z)/18:1(11Z)/18:1(11Z)) (rxn35113; gapfilling)
H+ + 1,2-Diacyl-sn-glycerol (1,2-di-(11Z)-octadecenoyl, 18:1(11Z)/18:1(11Z)) + octadecenoate (18:1(9Z)) => H2O + Triacylglycerol (18:1(11Z)/18:1(11Z)/18:1(9Z)) (rxn35114; gapfilling)
H2O + Triacylglycerol (18:1(11Z)/18:1(9Z)/16:0) => H+ + Palmitate + 1,2-Diacyl-sn-glycerol (1-(11Z)-octadecenoyl,2-(9Z)-octadecenoyl, 18:1(11Z)/18:1(9Z)) (rxn35117; gapfilling)
H2O + Triacylglycerol (18:1(11Z)/18:1(9Z)/18:0) => H+ + ocdca + 1,2-Diacyl-sn-glycerol (1-(11Z)-octadecenoyl,2-(9Z)-octadecenoyl, 18:1(11Z)/18:1(9Z)) (rxn35118; gapfilling)
H+ + octadecenoate + 1,2-Diacyl-sn-glycerol (1-(11Z)-octadecenoyl,2-(9Z)-octadecenoyl, 18:1(11Z)/18:1(9Z)) => H2O + Triacylglycerol (18:1(11Z)/18:1(9Z)/18:1(11Z)) (rxn35119; gapfilling)
H+ + 1,2-Diacyl-sn-glycerol (1-(11Z)-octadecenoyl,2-(9Z)-octadecenoyl, 18:1(11Z)/18:1(9Z)) + octadecenoate (18:1(9Z)) => H2O + Triacylglycerol (18:1(11Z)/18:1(9Z)/18:1(9Z)) (rxn35120; gapfilling)
H2O + Triacylglycerol (18:1(9Z)/18:1(11Z)/16:0) => H+ + Palmitate + 1,2-Diacyl-sn-glycerol (1-(9Z)-octadecenoyl,2-(11Z)-octadecenoyl, 18:1(9Z)/18:1(11Z)) (rxn35123; gapfilling)
H2O + Triacylglycerol (18:1(9Z)/18:1(11Z)/18:0) => H+ + ocdca + 1,2-Diacyl-sn-glycerol (1-(9Z)-octadecenoyl,2-(11Z)-octadecenoyl, 18:1(9Z)/18:1(11Z)) (rxn35124; gapfilling)
H+ + octadecenoate + 1,2-Diacyl-sn-glycerol (1-(9Z)-octadecenoyl,2-(11Z)-octadecenoyl, 18:1(9Z)/18:1(11Z)) => H2O + Triacylglycerol (18:1(9Z)/18:1(11Z)/18:1(11Z)) (rxn35125; gapfilling)
H+ + 1,2-Diacyl-sn-glycerol (1-(9Z)-octadecenoyl,2-(11Z)-octadecenoyl, 18:1(9Z)/18:1(11Z)) + octadecenoate (18:1(9Z)) => H2O + Triacylglycerol (18:1(9Z)/18:1(11Z)/18:1(9Z)) (rxn35126; gapfilling)
H2O + Triacylglycerol (18:1(9Z)/18:1(9Z)/16:0) => H+ + Palmitate + 1,2-Diacyl-sn-glycerol (1,2-di-(9Z)-octadecenoyl, 18:1(9Z)/18:1(9Z)) (rxn35129; gapfilling)
H2O + Triacylglycerol (18:1(9Z)/18:1(9Z)/18:0) => H+ + ocdca + 1,2-Diacyl-sn-glycerol (1,2-di-(9Z)-octadecenoyl, 18:1(9Z)/18:1(9Z)) (rxn35130; gapfilling)
H+ + octadecenoate + 1,2-Diacyl-sn-glycerol (1,2-di-(9Z)-octadecenoyl, 18:1(9Z)/18:1(9Z)) => H2O + Triacylglycerol (18:1(9Z)/18:1(9Z)/18:1(11Z)) (rxn35131; gapfilling)
H+ + 1,2-Diacyl-sn-glycerol (1,2-di-(9Z)-octadecenoyl, 18:1(9Z)/18:1(9Z)) + octadecenoate (18:1(9Z)) => H2O + Triacylglycerol (18:1(9Z)/18:1(9Z)/18:1(9Z)) (rxn35132; gapfilling)
3 S-Adenosyl-L-methionine + diacylglycerolhomoserine (16:0/18:1(11Z)) => 3 S-Adenosyl-homocysteine + 3 H+ + diacylglyceryl-N,N,N-trimethylhomoserine (16:0/18:1(11Z)) (rxn35135; gapfilling)
3 S-Adenosyl-L-methionine + diacylglycerolhomoserine (16:0/18:1(9Z)) => 3 S-Adenosyl-homocysteine + 3 H+ + diacylglyceryl-N,N,N-trimethylhomoserine (16:0/18:1(9Z)) (rxn35136; gapfilling)
3 S-Adenosyl-L-methionine + diacylglycerolhomoserine (18:1(11Z)/18:1(11Z)) => 3 S-Adenosyl-homocysteine + 3 H+ + diacylglyceryl-N,N,N-trimethylhomoserine (18:1(11Z)/18:1(11Z)) (rxn35137; gapfilling)
3 S-Adenosyl-L-methionine + diacylglycerolhomoserine (18:1(11Z)/18:1(9Z)) => 3 S-Adenosyl-homocysteine + 3 H+ + diacylglyceryl-N,N,N-trimethylhomoserine (18:1(11Z)/18:1(9Z)) (rxn35138; gapfilling)
3 S-Adenosyl-L-methionine + diacylglycerolhomoserine (18:1(9Z)/18:1(11Z)) => 3 S-Adenosyl-homocysteine + 3 H+ + diacylglyceryl-N,N,N-trimethylhomoserine (18:1(9Z)/18:1(11Z)) (rxn35139; gapfilling)
3 S-Adenosyl-L-methionine + diacylglycerolhomoserine (18:1(9Z)/18:1(9Z)) => 3 S-Adenosyl-homocysteine + 3 H+ + diacylglyceryl-N,N,N-trimethylhomoserine (18:1(9Z)/18:1(9Z)) (rxn35140; gapfilling)
Oleoyl-CoA + L-2-Lysophosphatidylethanolamine <=> CoA + phosphatidylethanolamine (18:0/18:1(9Z)) (rxn35142; gapfilling)
L-2-Lysophosphatidylethanolamine + linoleic coenzyme A <=> CoA + phosphatidylethanolamine (18:0/18:2(9Z,12Z)) (rxn35143; gapfilling)
L-2-Lysophosphatidylethanolamine + pinolenyl-coa <=> CoA + phosphatidylethanolamine (18:0/18:3(5Z,9Z,12Z)) (rxn35144; gapfilling)